Protein: Brsk2 (BR serine/threonine kinase 2)
Organism: Mus musculus
Source: PhosphoSitePlus regulatory sites
Protein type: EC 2.7.11.1; EC 2.7.11.26; KINASE; Kinase, protein; Protein kinase, CAMK; Protein kinase, Ser/Thr (non-receptor)
UniProt: Q69Z98

Modified sites with a known effect (19):
- T175 phosphorylation: VGDSLLEtSCGSPHY | domain Pkinase | function: intracellular localization; enzymatic activity, induced | process: cytoskeletal reorganization | protein binding: BRSK1 (induced); Tau (induced) | note: activation of Sad kinases in the axon during development;  Sad kinases are required for the survival of cortical neurons; LKB1 phosphorylates Brsk1 and Brsk2.; Tau S262 is phosphoryated by LKB1 only in the presence of BRSK2. | PMID 17482548; 29698519
- S424 phosphorylation: ASSGLSTsPLSSPRV | function: protein stabilization; enzymatic activity, inhibited; phosphorylation | note: inhibits axon branching (activated in BRSK2 18A mutant) | PMID 23790753
- S428 phosphorylation: LSTSPLSsPRVTPHP | function: protein stabilization; enzymatic activity, inhibited; phosphorylation | note: inhibits axon branching (activated in BRSK2 18A mutant) | PMID 23790753
- T432 phosphorylation: PLSSPRVtPHPSPRG | function: protein stabilization; enzymatic activity, inhibited; phosphorylation | note: inhibits axon branching (activated in BRSK2 18A mutant) | PMID 23790753
- S436 phosphorylation: PRVTPHPsPRGSPLP | function: protein stabilization; enzymatic activity, inhibited; phosphorylation | note: inhibits axon branching (activated in BRSK2 18A mutant) | PMID 23790753
- S440 phosphorylation: PHPSPRGsPLPTPKG | function: protein stabilization; enzymatic activity, inhibited; phosphorylation | note: inhibits axon branching (activated in BRSK2 18A mutant) | PMID 23790753
- T444 phosphorylation: PRGSPLPtPKGTPVH | function: protein stabilization; enzymatic activity, inhibited; phosphorylation | note: inhibits axon branching (activated in BRSK2 18A mutant) | PMID 23790753
- T448 phosphorylation: PLPTPKGtPVHTPKE | function: protein stabilization; enzymatic activity, inhibited; phosphorylation | note: inhibits axon branching (activated in BRSK2 18A mutant) | PMID 23790753
- T452 phosphorylation: PKGTPVHtPKESPAG | function: protein stabilization; enzymatic activity, inhibited; phosphorylation | note: inhibits axon branching (activated in BRSK2 18A mutant) | PMID 23790753
- S456 phosphorylation: PVHTPKEsPAGTPNP | function: protein stabilization; enzymatic activity, inhibited; phosphorylation | note: inhibits axon branching (activated in BRSK2 18A mutant) | PMID 23790753
- T460 phosphorylation: PKESPAGtPNPTPPS | function: protein stabilization; enzymatic activity, inhibited; phosphorylation | note: inhibits axon branching (activated in BRSK2 18A mutant) | PMID 23790753
- T464 phosphorylation: PAGTPNPtPPSSPSV | function: protein stabilization; enzymatic activity, inhibited; phosphorylation | note: inhibits axon branching (activated in BRSK2 18A mutant) | PMID 23790753
- S467 phosphorylation: TPNPTPPsSPSVGGV | function: protein stabilization; enzymatic activity, inhibited; phosphorylation | note: inhibits axon branching (activated in BRSK2 18A mutant) | PMID 23790753
- S468 phosphorylation: PNPTPPSsPSVGGVP | function: protein stabilization; enzymatic activity, inhibited; phosphorylation | note: inhibits axon branching (activated in BRSK2 18A mutant) | PMID 23790753
- S490 phosphorylation: IKNSFLGsPRFHRRK | function: protein stabilization; enzymatic activity, inhibited; phosphorylation | note: inhibits axon branching (activated in BRSK2 18A mutant) | PMID 23790753
- T502 phosphorylation: RRKLQVPtPEEMSNL | function: protein stabilization; enzymatic activity, inhibited; phosphorylation | note: inhibits axon branching (activated in BRSK2 18A mutant) | PMID 23790753
- T510 phosphorylation: PEEMSNLtPESSPEL | function: protein stabilization; enzymatic activity, inhibited; phosphorylation | note: inhibits axon branching (activated in BRSK2 18A mutant) | PMID 23790753
- S513 phosphorylation: MSNLTPEsSPELAKK | function: protein stabilization; enzymatic activity, inhibited; phosphorylation | note: inhibits axon branching (activated in BRSK2 18A mutant) | PMID 23790753
- S514 phosphorylation: SNLTPESsPELAKKS | function: protein stabilization; enzymatic activity, inhibited; phosphorylation | note: inhibits axon branching (activated in BRSK2 18A mutant) | PMID 23790753
